CEPT1 (Homo sapiens): relations recorded in HumanCyc
These relations were computed from reaction records, so a cited paper may support only one of the underlying steps.

CEPT1 catalyses a step that follows the step catalysed by CEL [PMID 10191259]; LIPC [PMID 10191259]; LIPE [PMID 8812477, 10191259]; LIPF [PMID 10191259]; LIPG [PMID 10191259]; LPL [PMID 1969408, 10191259]; PLCB1 [PMID 10191259]; PLCB2 [PMID 1644792, 10191259]; PLCB3 [PMID 1644792, 2167438, 7607669, 7612006, 7633416, 7789993 and 17 more]; PLCB4 [PMID 1644792, 2167438, 7607669, 7612006, 7633416, 7789993 and 17 more]; PLCD1 [PMID 1644792, 2167438, 7607669, 7612006, 7633416, 7789993 and 18 more]; PLCD3 [PMID 1644792, 2167438, 7607669, 7612006, 7633416, 7789993 and 17 more]; PLCD4 [PMID 1644792, 2167438, 7607669, 7612006, 7633416, 7789993 and 22 more]; PLCE1 [PMID 1644792, 2167438, 7607669, 7612006, 7633416, 7789993 and 17 more]; PLCG1 [PMID 1644792, 2167438, 7607669, 7612006, 7633416, 7789993 and 17 more]; PLCG2 [PMID 1644792, 2167438, 7607669, 7612006, 7633416, 7789993 and 19 more]; PLCH1 [PMID 1644792, 2167438, 7607669, 7612006, 7633416, 7789993 and 17 more]; PLCH2 [PMID 1644792, 2167438, 7607669, 7612006, 7633416, 7789993 and 17 more]; PLCZ1 [PMID 1644792, 2167438, 7607669, 7612006, 7633416, 7789993 and 17 more]; PLPP1 [PMID 10191259]; PLPP2 [PMID 10191259]; PLPP3 [PMID 10191259]; PLPP4 [PMID 10191259, 17590538]; PLPPR2 [PMID 10191259]; PLPPR3 [PMID 10191259].
CEPT1 catalyses a step that follows the step catalysed by PLPPR4 [PMID 10191259]; PNLIP [PMID 10191259, 10769148]; PNLIPRP2 [PMID 10191259]; PNLIPRP3 [PMID 10191259]; PNPLA2 [PMID 10191259, 10893425, 12216837, 12221122, 15364929, 17132865 and 2 more]; PNPLA3 [PMID 10191259, 10893425, 12216837, 12221122, 15364929, 17132865 and 2 more]; PNPLA4 [PMID 10191259]; SAMD8 [PMID 10191259, 10893425, 12216837, 12221122, 17132865, 19506037 and 2 more]; SGMS1 [PMID 10191259, 14685263, 17449912]; SGMS2 [PMID 10191259].
CEPT1 catalyses a step that precedes the step catalysed by ABCB1 [PMID 8898203, 10191259]; ABCB4 [PMID 7912658, 10191259, 11826283]; CMPK1 [PMID 226153, 8244986, 10191259, 10462544, 11912132, 12221122]; CMPK2 [PMID 226153, 8244986, 10191259]; LCAT [PMID 10191259]; LRAT [PMID 1503811, 9920938, 10191259, 14596594, 15474300]; OC90 [PMID 10191259]; PEMT [PMID 3057511, 10100195, 10191259, 10893425, 11420179, 12216837 and 2 more]; PLA2G10 [PMID 10191259]; PLA2G12A [PMID 10191259]; PLA2G1B [PMID 6352085, 10191259, 14998370]; PLA2G2A [PMID 1904318, 2925608, 2925633, 8083230, 9272153, 9417066 and 19 more]; PLA2G2D [PMID 10191259]; PLA2G2E [PMID 10191259]; PLA2G2F [PMID 10191259]; PLA2G3 [PMID 10191259]; PLA2G4A [PMID 1904318, 2002059, 2925608, 2925633, 3346321, 8083230 and 24 more]; PLA2G4B [PMID 1904318, 2925608, 2925633, 8083230, 9417066, 9705332 and 18 more]; PLA2G4C [PMID 1904318, 2925608, 8083230, 9417066, 9705332, 10085124 and 16 more]; PLA2G4D [PMID 1904318, 2925608, 2925633, 8083230, 9417066, 9705332 and 18 more]; PLA2G4E [PMID 2925633, 9417066, 10092647, 10191259, 10336645, 10893425 and 11 more]; PLA2G4F [PMID 1904318, 2925608, 2925633, 8083230, 9417066, 9705332 and 18 more]; PLA2G5 [PMID 10191259]; PLA2G6 [PMID 1904318, 2925608, 2925633, 3346321, 8083230, 8228618 and 23 more]; PLAAT1 [PMID 10191259, 10893425, 12216837, 12221122, 17132865, 22605381 and 2 more].
CEPT1 catalyses a step that precedes the step catalysed by PLAAT2 [PMID 10191259, 10893425, 12216837, 12221122, 17132865, 22605381 and 2 more]; PLAAT3 [PMID 1904318, 2925608, 2925633, 8083230, 9417066, 9705332 and 21 more]; PLAAT4 [PMID 10191259, 10893425, 12216837, 12221122, 17132865, 22605381 and 2 more]; PLAAT5 [PMID 10191259, 10893425, 12216837, 12221122, 17132865, 19000777 and 3 more]; PLB1 [PMID 10191259]; PLD1 [PMID 8530346, 9140189, 9582313, 9761774, 10191259, 10893425 and 3 more]; PLD2 [PMID 8530346, 9140189, 9395408, 9582313, 9761774, 10191259 and 3 more]; PLD3 [PMID 8530346, 9140189, 9761774, 10191259, 10893425, 12216837 and 1 more]; PLD4 [PMID 8530346, 9140189, 9761774, 10191259, 10893425, 12216837 and 1 more]; PLD6 [PMID 8530346, 9140189, 9761774, 10191259, 10893425, 12216837 and 1 more]; PNPLA8 [PMID 1904318, 2925608, 2925633, 8083230, 9417066, 9705332 and 18 more]; PTDSS1 [PMID 9642289, 10191259, 10893425, 12216837, 12221122, 19014349]; PTDSS2 [PMID 9642289, 10191259, 10893425, 12216837, 12221122, 17132865 and 1 more]; SAMD8 [PMID 10191259]; SGMS1 [PMID 10191259, 14685263, 17449912]; SGMS2 [PMID 10191259].